Protoheme biosynthesis in Shigella boydii serotype 18 (strain CDC 3083-94 / BS512)

Class: Porphyrin-containing compound metabolism

Sub-pathway: protoheme from protoporphyrin-IX
Step 1 of 1: Ferrochelatase, gene hemH (SbBS512_E0408), UniProt B2U4S8, EC 4.98.1.1
  heme b + 2 H(+) = protoporphyrin IX + Fe(2+) [RHEA:22584]
  Location: Cytoplasm
  Evidence for the pathway: by sequence model
